A biochemical reaction

Equation
3 ATP <=> pppA2'p5'A2'p5'A + 2 Diphosphate

Compounds
ATP (C00002, C10H16N5O13P3)
Diphosphate (C00013, H4P2O7)
pppA2'p5'A2'p5'A (C20936, C30H40N15O25P5)

Substrate-product pairs
ATP / pppA2'p5'A2'p5'A (RC00078)

Name of this reaction: ATP:ATP adenylyltransferase (2'-5' linkages-forming)
KEGG reaction R10909

Enzymes
2'-5' oligoadenylate synthase (EC 2.7.7.84)

Orthologs
2'-5'-oligoadenylate synthetase (OAS, K14216): human OAS1, OAS2, OAS3

Cross-references
RHEA: 34410
